WW domain-binding protein 11
KEGG ortholog K12866
Symbol: WBP11, NPWBP

[Pathways]
  Spliceosome (map03040)

[Diseases]
  VACTERL/VATER association (H01195)

[Functional classification]
  KEGG Orthology (KO) > Brite Hierarchies > Protein families: metabolism > Protein phosphatases and associated proteins
  KEGG Orthology (KO) > Brite Hierarchies > Protein families: genetic information processing > Spliceosome
  Protein phosphatases and associated proteins > Protein serine/threonine phosphatases > Phosphoprotein phosphatases (PPPs) > Protein phosphatase-1 > PP1-interacting proteins (PIPs)
  Spliceosome > Complex B > Other components > Prp19 complex

[Genes in model organisms]
  Homo sapiens (human): WBP11
  Mus musculus (house mouse): Wbp11
  Drosophila melanogaster (fruit fly): CG2685
  Caenorhabditis elegans (nematode): wbp-11
  Rattus norvegicus (rat): Wbp11
  Danio rerio (zebrafish): wbp11

[References]
  Llorian M et al. SIPP1, a novel pre-mRNA splicing factor and interactor of protein phosphatase-1. Biochem J 378:229-38 (2004) PMID:14640981
